Increase, Reactive oxygen species leads to Increase, Mitochondrial dysfunction
Key event relationship 3496, AOP-Wiki
Upstream event: Increase, Reactive oxygen species
Downstream event: Increase, Mitochondrial dysfunction

Part of:
- Mitochondrial complex inhibition leading to liver injury (AOP 273)
- Increase in reactive oxygen species (ROS) leading to human amyotrophic lateral sclerosis (ALS) (AOP 636)